# TNFSF4
Organism: Homo sapiens
Protein name: Tumor necrosis factor ligand superfamily member 4

Ligands in cell-cell communication lists:
TNFRSF4 (Tumor necrosis factor receptor superfamily member 4): listed by Baccin 2019 (via LIANA), HPMR (via LIANA), OmniPath ligrecextra, iTALK; most lists have ligand and receptor the other way round; checkpoint; PMID 8076595, 16905106, 12134113
TRAF2 (TNF receptor-associated factor 2): listed by Baccin 2019 (via LIANA), OmniPath ligrecextra; most lists have ligand and receptor the other way round; PMID 9418902, 16713569